Text mining of the figure suggests these Homo sapiens genes: LRP6, LRP5, SENP2, CTNNB1, CCND1, FOSL1, CCND2, ROR2, RHOA
Text mining of the figure suggests these Mus musculus genes: Lrp6, Lrp5, Senp2, Ctnnb1, Ccnd1, Fosl1, Ccnd2, pcp, Ror2, Rhoa

Caption: Correlation of idiopathic pulmonary fibrosis fibroblast gene expression between receptor tyrosine kinase-like orphan receptor 2 (ROR2) and Wnt signaling pathway genes. LRP5/6, low density lipoprotein receptor-related protein 5/6; Fz, frizzled; SENP2, sentrin-specific protease 2; Dvl, dishevelled segment polarity protein; GSK3β, glycogen synthase kinase 3 beta; CCND, cyclin D1; FOSL1, FOS like 1, AP-1 transcription factor subunit; TCF, T-cell factor; LEF, lymphoid enhancer factor; PRIKCLE, prickle planar cell polarity protein; DAAM1, disheveled-associated activator of morphogenesis 1; RhoA, Ras homolog family member A; ROCK, Rho associated coiled-coil containing protein kinase; Rac, Rac family small GTPase 1; MAPK, mitogen-activated protein kinase; Dsh, dishevelled; PDE, phosphodiesterase; PLC, phospholipase C gamma; PRKC, serine/threonine-protein kinase PrkC; PPP3C, protein phosphatase 3 catalytic subunit; CAMK2, Ca2+/calmodulin-dependent protein kinase II.
Paper: Upregulation of receptor tyrosine kinase-like orphan receptor 2 in idiopathic pulmonary fibrosis. Ji-Hye Son, et al. Korean J Intern Med. 2021 Jul;36(4):914-923. PMC8273837, F4
Pathway figure: Upregulation of receptor tyrosine kinase-like orphan receptor 2 in idiopathic pulmonary fibrosis
